Mir484 (MGI:MGI:3619421)
Organism: Mus musculus
Type: Gene Ontology causal activity model

Annotated activities:
- Mir484 acts causally upstream of or within long-term synaptic potentiation [expression pattern: PMID 25858512]
- Mir484 acts causally upstream of or within cellular response to lipopolysaccharide [direct assay: PMID 18762567]